Organism: Homo sapiens

Regulation collected from pathway and interaction resources:
CDX2 (Homeobox protein CDX-2) induces transcription of [this gene product] [ExTRI, GEREDB, HOCOMOCO, NTNU.Curated, TRRUST, DoRothEA confidence A; PMID 16616718, 18575574, 19549526]
SP1 (Transcription factor Sp1) induces transcription of [this gene product] [ExTRI, TRRUST, DoRothEA confidence D; PMID 15905415, 16616718]
hsa-miR-92b-3p targets the mRNA of [this gene product] [miRTarBase; PMID 21030610]
Small molecules without a cited paper, each acts on [this gene product]: 30323, 31703 [CancerDrugsDB]

Intercellular roles and location: cell surface, intracellular, plasma membrane, receptor, transmembrane, transporter

Target: SLC15A1
Identifier: P46059
Protein name: Solute carrier family 15 member 1